Pathway figure: Biophysical characterization of melanoma cell phenotype markers during metastatic progression
Paper: Biophysical characterization of melanoma cell phenotype markers during metastatic progression. Anna Sobiepanek, et al. Eur Biophys J. 2021;50(3-4):523-542. PMC8190004, F1

Caption: The connection between various pathways in cells: glycolysis, OXPHOS, TME signaling, HBP and glycan biosynthesis pathway
